Pathway figure: Tomato carotenoid biosynthetic pathway
Paper: Herbicide Treatments Alter Carotenoid Profiles for 14C Tracer Production from Tomato (Solanum lycopersicum cv. VFNT cherry) Cell Cultures. Nancy J. Engelmann, et al. J Agric Food Chem. ;57(11):4614-4619. PMC2748831, F1
